PHC1 (polyhomeotic homolog 1)
Homo sapiens, CollecTRI2

Regulator class: candidate transcription cofactor
Content: signed links from curated resources and from text mining of abstracts (ExTRI2); counts in brackets are statements of an increase or a decrease

Activated targets (2):
- NANOG (Nanog homeobox): ExTRI2 (4 up, 0 down); PMID 33990559
- GYPA (glycophorin A (MNS blood group)): ExTRI2; PMID 11401476

Repressed targets (7):
- CD69 (CD69 molecule): ExTRI2; PMID 16604087
- GMNN (geminin DNA replication inhibitor): ExTRI2 (0 up, 2 down); PMID 23418308, 21098278
- HOXB3 (homeobox B3): ExTRI2 (1 up, 2 down); PMID 11044623
- IL2RA (interleukin 2 receptor subunit alpha): ExTRI2; PMID 16604087
- NGFR (nerve growth factor receptor): ExTRI2; PMID 11044623
- NKX2-5 (NK2 homeobox 5): ExTRI2 (2 up, 1 down); PMID 12122109
- VEGFA (vascular endothelial growth factor A): ExTRI2; PMID 20078095

Targets with no sign in the literature, given a positive sign by the database's default rules (1):
- HOXA3 (homeobox A3): ExTRI2; PMID 9367423
